Organism: Homo sapiens

Regulation collected from pathway and interaction resources:
1. GDF9 (Growth/differentiation factor 9) acts on [this gene product] [Cellinker, EMBRACE, Fantom5, HPRD, Ramilowski2015, SPIKE, iTALK; PMID 16169070]
2. E2F4 (Transcription factor E2F4) regulates transcription of [this gene product] [HTRIdb; PMID 17531812]
3. Binding partners, no direction known: BCAR1 [HPRD, SPIKE; PMID 16169070]; CCDC90B [HPRD, SPIKE; PMID 16169070]; CREB3L1 [HuRI, IntAct; PMID 25416956, 32296183]; HAUS2 [HPRD, SPIKE; PMID 16169070, 17145710]; SLC35E1 [HPRD, SPIKE; PMID 16169070]; SVOP [HuRI, IntAct; PMID 32296183]; TLE1 [HPRD, SPIKE; PMID 16169070]; TP53 [HPRD, SPIKE; PMID 16169070, 16713569]; TRIM27 [HPRD, SPIKE; PMID 16169070, 16713569]; UNC119 [HPRD, SPIKE; PMID 16169070]

Intercellular roles and location: intracellular, ion channel, plasma membrane, plasma membrane transmembrane, receptor, transmembrane, transmembrane predicted, transporter

Target: FXYD6
Identifier: Q9H0Q3
Protein name: FXYD domain-containing ion transport regulator 6